MNXR136661: 2_oxoisovalerate_dehydrogenase_acylating

Reaction: NADH + M_Isobutyryl_CoA + CO2 = M_2_Keto_isovalerate + CoA + NAD(+)
Not balanced or not checked.

The same reaction in each source database:
- ModelSEED rxn11389 (2_oxoisovalerate_dehydrogenase_acylating; 2OIVALDA): NAD + CoA + H+ + M_2_Keto_isovalerate = NADH + CO2 + M_Isobutyryl_CoA
